Pathway figure: NLRP6 in Infection and Inflammation
Paper: NLRP6 in Infection and Inflammation. Paras K. Anand, et al. Microbes Infect. ;15(0):10.1016/j.micinf.2013.06.009. PMC3810296, Figure 2
Candidate Homo sapiens genes, from OCR of the figure and alias matching: TLR2, TLR4, AIM2, MYD88, NOD1, NOD2, NLRP6, RELA, IL1B

Caption: Multiple pattern-recognition receptors such as TLRs and NLRs are activated at different stages of bacterial invasion, at the cell surface or in the cytoplasm. Prolonged activation of these receptors lead to enhanced unwarranted inflammation and may promote tissue-damage. NLRP6 inhibits canonical NF-κB signaling thus hindering the TLR pathway activated by the extracellular recognition of bacterial ligands and thus maintaining immune homeostasis.
